D-Alanyl-D-serine (cpd20966) in ModelSEED biochemistry

formula C6H12N2O4, charge 0, mass 176.0; SMILES C[C@@H]([NH3+])C(=O)N[C@H](CO)C(=O)[O-]; InChIKey IPWKGIFRRBGCJO-QWWZWVQMSA-N

Synonyms: D-Ala-D-Ser; N-[(2R)-2-azaniumylpropanoyl]-D-serinate

KEGG C19719; MetaCyc CPD-12249; ChEBI 60390

Formed in:
- ATP + D-Alanine + D-Serine <=> ADP + Phosphate + H+ + D-Alanyl-D-serine (rxn16437, EC 6.3.2.35)
- H2O [inside] + ATP [inside] + D-Alanyl-D-serine [outside] => ADP [inside] + Phosphate [inside] + H+ [inside] + D-Alanyl-D-serine [inside] (rxn18638, EC 3.6.3.23)